A KEGG ortholog group

Diseases:
- Heterotaxy (H00632)

Functional classification:
- KEGG Orthology (KO) > Brite Hierarchies > Protein families: signaling and cellular processes > Cilium and associated proteins
- Cilium and associated proteins > Motile cilia and associated proteins > Other motile cilia associated proteins

Name of this ortholog: ciliated left-right organizer protein containing ZP-N domains
KEGG ortholog K28404
Symbol: CIROZ

Genes in model organisms:
- Homo sapiens (human): CIROZ
- Mus musculus (house mouse): Ciroz
- Rattus norvegicus (rat): Ciroz
- Danio rerio (zebrafish): ciroz

References:
- Szenker-Ravi E et al. CIROZ is dispensable in ancestral vertebrates but essential for left-right patterning in humans. Am J Hum Genet S0002-9297(24)00448-8 (2024) doi:10.1016/j.ajhg.2024.12.006
